Relations of Homo sapiens TRIM16L in Comparative Toxicogenomics Database, through Pathway Commons
Gene-to-gene relations here were derived automatically, often by joining two papers through a shared chemical. They need not mean that one gene acts on the other.

TRIM16L has its expression controlled by NOG [PMID 27188386]; TGFB1 [PMID 30165855].
TRIM16L is affected by 1,3-benzothiazole-2-thiol [PMID 24211530]; 17beta-estradiol [PMID 30165855]; 2,3,7,8-tetrachlorodibenzodioxine [PMID 22574217]; 7beta-aminocephalosporanic acid [PMID 24211530]; S-(1,2-Dichlorovinyl)glutathione [PMID 36576512]; S-(1,2-dichlorovinyl)-L-cysteine [PMID 33725128, 35811015, 36576512]; acrolein [PMID 24211530]; all-trans-retinoic acid [PMID 33167477]; ammonium hexachloroplatinate [PMID 24211530]; aristolochic acid A [PMID 33212167]; benzo[a]pyrene diol epoxide I [PMID 20382639]; bisphenol A [PMID 29275510]; cadmium atom [PMID 29741670]; cadmium dichloride [PMID 26472689]; chloropicrin [PMID 24211530]; chromium(6+) [PMID 30690063]; cinnamaldehyde [PMID 24211530]; disodium selenite [PMID 24383545]; dorsomorphin [PMID 27188386]; epichlorohydrin [PMID 24211530]; gold molecular entity [PMID 34973136]; hexamethylene diisocyanate [PMID 24211530]; lipopolysaccharide [PMID 35811015]; nickel sulfate [PMID 22714537]; perfluorononanoic acid [PMID 32588087].
TRIM16L is affected by perfluorooctane-1-sulfonic acid [PMID 27153767]; phenylmercury acetate [PMID 26272509, 27188386]; potassium chromate [PMID 22714537]; sodium arsenite [PMID 22714537, 25879800, 29301061]; sulforaphane [PMID 31838189]; tebufenpyrad [PMID 33512557]; thifluzamide [PMID 33512557]; thiram [PMID 24211530]; valproic acid [PMID 23179753, 29154799].